Drug: Suzetrigine (USAN/INN)
KEGG drug D12860
Also called: Journavx (TN)

## Properties
* Formula: C21H20F5N3O4
* Exact mass: 473.1374
* Mol weight: 473.39

## Efficacy
* Analgesic, Selective sodium channel blocker

## Targets
* SCN10A

## Metabolism
* Enzyme: CYP3A

## Class
* Metabolizing enzyme substrate
* DG01633  CYP3A/CYP3A4 substrate

## Classification
* USP drug classification > Analgesics > Analgesics Combinations/ Other > Suzetrigine
* Drug groups > Metabolizing enzyme substrate > DG01633  CYP3A/CYP3A4 substrate
* Target-based classification of drugs > Ion channels > Voltage-gated ion channels > Sodium channels > SCN10A
* New drug approvals in the USA [br08319.html] > New molecular entities and new therapeutic biological products
* New drug approvals in the USA, Europe and Japan [br08328.html] > Approval dates by FDA, EMA and PMDA
* Drug metabolizing enzymes and transporters [br08309.html] > Drug metabolizing enzymes

## Comment
* Treatment of acute and neuropathic pain
* Product: D12860<US>

## Cross-references
* CAS: 2649467-58-1
* PubChem: 497621273
* ChEBI: 233446
